GINS2 (GINS complex subunit 2 (Psf2 homolog))
Signalling relations curated in SPIKE. Organism: Homo sapiens.

Member of: RECQ4-MCM (complex); GINS complex (complex)
Upstream: ATM regulates (effect not stated) GINS2 by phosphorylation [Matsuoka 2007, PMID 17525332]
Interacts with: GINS4 (IP) [PMID 16189514]; CHEK2 (IP) [PMID 17525332]